Category: Plasma kallikrein
Organism: Homo sapiens
Source: UniProt family, subfamily

Members (3):
- F11, KLKB1, PRSS54